MNXR179191: Dipeptide transport via ABC system (ala-gln) (periplasm)

Reaction: H(+) (MNXM1) [side 1] + ADP (MNXM40333) [side 1] + L-ala-L-gln (MNXM527715) [side 1] + phosphate (MNXM9) [side 1] = ATP (MNXM3) [side 1] + L-ala-L-gln (MNXM527715) [side 2] + H2O (WATER) [side 1]
Mass and charge balanced. Transport between compartments.

The same reaction in each source database:
- ModelSEED rxn30268 (Dipeptide transport via ABC system (ala-gln) (periplasm); DIPEPAQabctpp; Dipeptide transport via ABC system (ala-gln)): H2O [inside] + ATP [inside] + L-ala-L-gln [outside] = ADP [inside] + Phosphate [inside] + H+ [inside] + L-ala-L-gln [inside]
